Text mining of the figure suggests these Homo sapiens genes: APC, TH, STAT6, STAT3, STAT4, IFNG

Caption: While the strength of TCR signaling and the quality of co-stimulation have been demonstrated to influence naïve CD4+ T cell polarization, the cytokine environment largely dictates TH differentiation. The prototypical cytokines and their corresponding signaling pathways (STATs, Smads) regulating each TH fate are depicted. Additional cytokine and signaling pathways influencing TH differentiation exist but have effects on the development of multiple TH subsets. For example, IL-2, through the STAT5 signaling pathway, is important during TH1, TH2, TH9, and Treg development but inhibits TFH and TH17 differentiation.
Paper: The Development and in vivo function of TH9 cells. Mark H. Kaplan, et al. Nat Rev Immunol. ;15(5):295-307. PMC4445728, F1
Pathway figure: Development and in vivo function of TH9 cells
